Methyltestosterone
Rattus norvegicus, Comparative Toxicogenomics Database, MeSH D008777

Methyltestosterone binds to protein:
- Ar (PMID 14565775)
- Nr3c1 (PMID 14698206)

Methyltestosterone results in increased activity of protein:
- Esr1 (PMID 12504345)

Interactions in context:
- [Gossypol co-treated with Methyltestosterone co-treated with Ethinyl Estradiol] results in increased expression of BAX mRNA (PMID 15451339)
- [Gossypol co-treated with Methyltestosterone co-treated with Ethinyl Estradiol] results in increased expression of CASP3 mRNA (PMID 15451339)
- [Gossypol co-treated with Methyltestosterone co-treated with Ethinyl Estradiol] results in increased expression of CASP9 mRNA (PMID 15451339)
- Methyltestosterone inhibits the reaction [Tetrachlorodibenzodioxin results in increased activity of CYP1A1 protein] (PMID 18493746)
- [Gossypol co-treated with Methyltestosterone co-treated with Ethinyl Estradiol] results in increased expression of FAS mRNA (PMID 15451339)
- [Contraceptives, Oral, Combined co-treated with Methyltestosterone] results in decreased expression of PCNA protein (PMID 10964026)
- [Contraceptives, Oral, Combined co-treated with Methyltestosterone] results in increased expression of PGR protein (PMID 10964026)
